Dicyclohexylamine
KEGG compound C14686
Also called: N-Cyclohexylcyclohexanamine

Properties
Formula: C12H23N
Exact mass: 181.1831
Mol weight: 181.3177

Cross-references
CAS: 101-83-7
PubChem: 17395685
ChEBI: 34694
NIKKAJI: J4.018E
